# small nucleolar RNA SNORA6/62
KEGG ortholog K14910
Symbol: SNORA6_62

## Genes in model organisms
* Homo sapiens (human): 124900175, 124900256, 124900304, 124900419, SNORA6, SNORA62
* Mus musculus (house mouse): Snora62, Gm24044
* Rattus norvegicus (rat): Snora6, Snora62
